Organism: Pseudomonas aeruginosa PAO1
Location: Cytoplasmic

Protein: Uncharacterized protein hypothetical protein (PA2731)